Reaction: Ditrans,octacis-undecaprenyldiphospho-N-acetyl-(N-acetyl-beta-D-glucosaminyl)muramoyl-L-alanyl-gamma-D-glutamyl-L-lysyl-D-alanyl-D-alanine (MNXM1093276) + UDP (MNXM1102128) = Undecaprenyl-diphospho-N-acetylmuramoyl-L-alanyl-gamma-D-glutamyl-L-lysyl- D-alanyl-D-alanine (MNXM1094426) + UDP-N-acetyl-alpha-D-glucosamine (MNXM1104529)
Not balanced or not checked.
Compounds:
- Ditrans,octacis-undecaprenyldiphospho-N-acetyl-(N-acetyl-beta-D-glucosaminyl)muramoyl-L-alanyl-gamma-D-glutamyl-L-lysyl-D-alanyl-D-alanine (MNXM1093276; biggM:lip2)
- UDP (MNXM1102128; chebi:58223), C9H11N2O12P2, charge -3, SMILES O=C1C=CN([C@@H]2O[C@H](COP(=O)([O-])OP(=O)([O-])[O-])[C@@H](O)[C@H]2O)C(=O)N1
- Undecaprenyl-diphospho-N-acetylmuramoyl-L-alanyl-gamma-D-glutamyl-L-lysyl- D-alanyl-D-alanine (MNXM1094426; biggM:updpamaglaa)
- UDP-N-acetyl-alpha-D-glucosamine (MNXM1104529; chebi:57705), C17H25N3O17P2, charge -2, SMILES CC(=O)N[C@H]1[C@@H](OP(=O)([O-])OP(=O)([O-])OC[C@H]2O[C@@H](N3C=CC(=O)NC3=O)[C@H](O)[C@@H]2O)O[C@H](CO)[C@@H](O)[C@@H]1O

The same reaction in each source database:
- BiGG: H+ + UDP C9H11N2O12P2 + Ditrans,octacis-undecaprenyldiphospho-N-acetyl-(N-acetyl-beta-D-glucosaminyl)muramoyl-L-alanyl-gamma-D-glutamyl-L-lysyl-D-alanyl-D-alanine = UDP-N-acetyl-D-glucosamine + Undecaprenyl-diphospho-N-acetylmuramoyl-L-alanyl-gamma-D-glutamyl-L-lysyl- D-alanyl-D-alanine

Names: UDP-N-acetylglucosamine--N-acetylmuramyl-(pentapeptide) pyrophosphoryl-undecaprenol N-acetylglucosamine transferase

Source identifiers: BiGG UAAPUAT
MetaNetX MNXR163159
